L-methionine biosynthesis via de novo pathway in Staphylococcus aureus (strain COL)

Class: Amino-acid biosynthesis

Sub-pathway: L-methionine from L-homocysteine (MetE route)
Step 1 of 1: 5-methyltetrahydropteroyltriglutamate--homocysteine methyltransferase, gene metE (SACOL0428), UniProt Q5HIT8, EC 2.1.1.14
  5-methyltetrahydropteroyltri-L-glutamate + L-homocysteine = tetrahydropteroyltri-L-glutamate + L-methionine [RHEA:21196]
  Cofactors: Zn(2+)
  Evidence for the pathway: by sequence model
